# compound 12 [Wattanasin et al.,1997]
Type: synthetic organic

Targets:
1. squalene synthase [Fdft1] (inhibitor, inhibition; pIC50 6.8; rat)
2. squalene synthase [Fdft1] (inhibitor, inhibition; pIC50 6.6; rat)